S-(Hydroxymethyl)glutathione (cpd09879) in ModelSEED biochemistry

formula C11H18N3O7S, charge -1, mass 336.0; SMILES [NH3+][C@@H](CCC(=O)N[C@@H](CSCO)C(=O)NCC(=O)[O-])C(=O)[O-]; InChIKey PIUSLWSYOYFRFR-BQBZGAKWSA-M

Synonyms: (hydroxymethyl)glutathione; GS-CH2-OH; HM-GSH; HMGSH; S-hydroxymethylglutathione; glycine, N-(N-L-gamma-S-(hydroxymethyl)-L-cysteinyl)-; hydroxymethylglutathione

KEGG C14180; MetaCyc S-HYDROXYMETHYLGLUTATHIONE; ChEBI 58758; BiGG hmgth

Formed in:
- GSH + Formaldehyde <=> S-(Hydroxymethyl)glutathione (rxn04791, EC 4.4.1.22)
- S-(Hydroxymethyl)glutathione [inside] <=> S-(Hydroxymethyl)glutathione [outside] (rxn33460)
Consumed in:
- NAD + S-(Hydroxymethyl)glutathione <=> NADH + H+ + S-Formylglutathione (rxn04792, EC 1.-.-.-, 1.1.1.284)
- NADP + S-(Hydroxymethyl)glutathione <=> NADPH + H+ + S-Formylglutathione (rxn04938, EC 1.1.1.284)
- S-(Hydroxymethyl)glutathione + NAD-P-OR-NOP <=> H+ + S-Formylglutathione + NADH-P-OR-NOP (rxn23825, EC 1.1.1.284)
- NADP + S-(Hydroxymethyl)glutathione => NADPH + ADP + S-Formylglutathione (rxn31723, EC 1.1.1.284)